TMEM60 (Homo sapiens): relations recorded in Comparative Toxicogenomics Database

TMEM60 is affected by (-)-epigallocatechin 3-gallate [PMID 22079256]; 17beta-estradiol [PMID 23019147]; 2-methylcholine [PMID 21179406]; Lactic Acid [PMID 30851411]; Silver [PMID 26014281]; aflatoxin B1 [PMID 27153756]; aristolochic acid A [PMID 33212167]; cadmium atom [PMID 23369406]; copper(II) sulfate [PMID 19549813]; dicrotophos [PMID 28302478]; doxorubicin [PMID 29803840]; paracetamol [PMID 22230336]; potassium chromate [PMID 22079256]; quercetin [PMID 21632981]; temozolomide [PMID 31758290]; valproic acid [PMID 29154799].